Relations of Homo sapiens PACRG-AS1 in Comparative Toxicogenomics Database, through Pathway Commons

PACRG-AS1 is affected by aflatoxin B1 [PMID 30157460]; benzo[a]pyrene [PMID 27901495]; benzo[e]pyrene [PMID 30157460]; methapyrilene [PMID 30157460]; valproic acid [PMID 29154799].